A human disease entry

Genes
  EMG1 (EMG1 N1-specific pseudouridine methyltransferase)

Pathways
  Ribosome biogenesis in eukaryotes (hsa03008)

The disease described above: Bowen-Conradi syndrome
KEGG disease H00616
Category: Ribosomopathy

Bowen-Conradi syndrome (BCS) is an autosomal-recessive disorder characterized by severely impaired prenatal and postnatal growth, profound psychomotor retardation. Most patients do not survive beyond the first year of life, as a result of complications associated with reduced mobility and failure to thrive. Recently, a missense mutation in EMG1 was reported to be the cause of BCS. EMG1 is a putative methyltransferase that is required for biogenesis of the 40S subunit of the ribosome.

Classification
  Human diseases in ICD-11 classification > 20 Developmental anomalies > Multiple developmental anomalies or syndromes > LD20  Syndromes with central nervous system anomalies as a major feature

Cross-references
  ICD-11: LD20.2
  MeSH: C537081
  OMIM: 211180

References
  Armistead J et al. Mutation of a gene essential for ribosome biogenesis, EMG1, causes Bowen-Conradi syndrome. Am J Hum Genet 84:728-39 (2009) doi:10.1016/j.ajhg.2009.04.017
  Freed EF et al. When ribosomes go bad: diseases of ribosome biogenesis. Mol Biosyst 6:481-93 (2010) doi:10.1039/b919670f
